Reaction: nitrite + N-Acetyl-L-tryptophanethylester + H2O2 = nitro compound + H2O
Not balanced or not checked.
Compounds:
- nitrite (MNXM107; chebi:16301), NO2, charge -1, SMILES O=N[O-]
- N-Acetyl-L-tryptophanethylester (MNXM168475; sabiorkM:18833), C15H18N2O3, charge 0, SMILES CCOC(=O)[C@H](CC1=CNC2=CC=CC=C12)N=C(C)O
- H2O2 (MNXM732620; chebi:16240), H2O2, charge 0, SMILES [H]OO[H]
- nitro compound (MNXM64718; chebi:35715)
- H2O (WATER; mnx:WATER), H2O, charge 0, SMILES [H]O[H]

The same reaction in each source database:
- SABIO-RK: H2O2 + Nitrite + N-Acetyl-L-tryptophanethylester = H2O + Nitro compound

Names: peroxidase
EC numbers: 1.11.1.7 (peroxidase)
Source identifiers: SABIO-RK 6529
MetaNetX MNXR132777
